EC 3.4.21.70: pancreatic endopeptidase E

Other names: cholesterol-binding proteinase; elastase III
Class: Hydrolases (EC 3.-.-.-) > Acting on peptide bonds (peptidases) (EC 3.4.-.-) > Serine endopeptidases (EC 3.4.21.-)
Reaction catalysed:
- Preferential cleavage: Ala-|-Xaa. Does not hydrolyze elastin
Comments:
- From pancreatic juice.
- Unlike elastases, has an acidic pI.
- Binds cholesterol.
- Belongs to peptidase family S1.

Swiss-Prot proteins (4 in 3 organisms):
- Homo sapiens (Human): CELA3A (P09093), CELA3B (P08861)
- Macaca mulatta (Rhesus macaque): CELA3B (O19023)
- Mus musculus (Mouse): Cela3b (Q9CQ52)
